Toll Like Receptor 10 (TLR10) Cascade
Signed pathway graph from Reactome. Organism: Homo sapiens.

TLR10 homodimer bound to yet unidentified ligand is a complex of TLR10

Genes (1): TLR10